Chlorpyrifos (part 2 of 8)
Rattus norvegicus, Comparative Toxicogenomics Database, MeSH D004390

- Quercetin inhibits the reaction [Chlorpyrifos results in increased expression of CASP8 protein] (PMID 30990955)
- Acetylcysteine inhibits the reaction [Chlorpyrifos results in increased activity of CASP9 protein] (PMID 22714038)
- Quercetin inhibits the reaction [Chlorpyrifos results in increased expression of CASP9 protein] (PMID 30990955)
- 3-(indol-3-yl)propionic acid inhibits the reaction [Chlorpyrifos results in decreased activity of CAT protein] (PMID 34678318)
- Acetylcysteine inhibits the reaction [Chlorpyrifos results in decreased activity of CAT protein] (PMID 34425170)
- alpha-Tocopherol inhibits the reaction [Chlorpyrifos results in decreased activity of CAT protein] (PMID 25233897)
- Berberine inhibits the reaction [Chlorpyrifos results in decreased activity of CAT protein] (PMID 35439518)
- [Chlorpyrifos co-treated with carbendazim] results in decreased activity of CAT protein (PMID 27268782)
- [Chlorpyrifos co-treated with Dimethoate] results in decreased activity of CAT protein (PMID 39419344)
- Chlorpyrifos promotes the reaction [Streptozocin results in increased activity of CAT protein] (PMID 31400774)
- [Curcumin co-treated with alpha-Tocopherol] inhibits the reaction [Chlorpyrifos results in decreased activity of CAT protein] (PMID 25233897)
- Curcumin inhibits the reaction [Chlorpyrifos results in decreased activity of CAT protein] (PMID 25233897)
- diphenyldiselenide inhibits the reaction [Chlorpyrifos results in decreased activity of CAT protein] (PMID 30267645)
- Eugenol inhibits the reaction [Chlorpyrifos results in decreased expression of CAT protein] (PMID 32096903)
- Farnesol inhibits the reaction [Chlorpyrifos results in decreased activity of CAT protein] (PMID 38849050)
- gingerol inhibits the reaction [Chlorpyrifos results in decreased activity of CAT protein] (PMID 28373059)
- Hesperidin inhibits the reaction [Chlorpyrifos results in decreased activity of CAT protein] (PMID 33908150)
- kaempferol inhibits the reaction [Chlorpyrifos results in decreased activity of CAT protein] (PMID 30497708)
- Plant Extracts inhibits the reaction [Chlorpyrifos results in decreased expression of CAT mRNA] (PMID 31823260)
- Plant Extracts inhibits the reaction [Chlorpyrifos results in decreased expression of CAT protein] (PMID 31823260)
- Polylactic Acid-Polyglycolic Acid Copolymer promotes the reaction [Quercetin inhibits the reaction [Chlorpyrifos results in decreased activity of CAT protein]] (PMID 29667781)
- [Propolis co-treated with Chlorpyrifos co-treated with Streptozocin] results in increased activity of CAT protein (PMID 31400774)
- Propolis inhibits the reaction [[Streptozocin co-treated with Chlorpyrifos] results in increased activity of CAT protein] (PMID 31400774)
- Quercetin inhibits the reaction [Chlorpyrifos results in decreased activity of CAT protein] (PMID 29667781)
- [Streptozocin co-treated with Chlorpyrifos] results in increased activity of CAT protein (PMID 31400774)
- Streptozocin promotes the reaction [Chlorpyrifos results in increased activity of CAT protein] (PMID 31400774)
- [azoxystrobin co-treated with 2-chloro-N-(4-chlorobiphenyl-2-yl)nicotinamide co-treated with Chlorpyrifos co-treated with Glyphosate co-treated with imidacloprid co-treated with Thiabendazole] results in decreased expression of CBS mRNA (PMID 33854195)
- [azoxystrobin co-treated with 2-chloro-N-(4-chlorobiphenyl-2-yl)nicotinamide co-treated with Chlorpyrifos co-treated with Glyphosate co-treated with imidacloprid co-treated with Thiabendazole] results in increased expression of CCDC125 mRNA (PMID 33854195)
- Dietary Fats inhibits the reaction [Chlorpyrifos results in increased secretion of CCL2 protein] (PMID 31400786)
- [azoxystrobin co-treated with 2-chloro-N-(4-chlorobiphenyl-2-yl)nicotinamide co-treated with Chlorpyrifos co-treated with Glyphosate co-treated with imidacloprid co-treated with Thiabendazole] results in increased expression of CCNL1 mRNA (PMID 33854195)
- [azoxystrobin co-treated with 2-chloro-N-(4-chlorobiphenyl-2-yl)nicotinamide co-treated with Chlorpyrifos co-treated with Glyphosate co-treated with imidacloprid co-treated with Thiabendazole] results in decreased expression of CDKN1A mRNA (PMID 33854195)
- [azoxystrobin co-treated with 2-chloro-N-(4-chlorobiphenyl-2-yl)nicotinamide co-treated with Chlorpyrifos co-treated with Glyphosate co-treated with imidacloprid co-treated with Thiabendazole] results in decreased expression of CEBPD mRNA (PMID 33854195)
- [azoxystrobin co-treated with 2-chloro-N-(4-chlorobiphenyl-2-yl)nicotinamide co-treated with Chlorpyrifos co-treated with Glyphosate co-treated with imidacloprid co-treated with Thiabendazole] results in increased expression of CEP85 mRNA (PMID 33854195)
- [azoxystrobin co-treated with 2-chloro-N-(4-chlorobiphenyl-2-yl)nicotinamide co-treated with Chlorpyrifos co-treated with Glyphosate co-treated with imidacloprid co-treated with Thiabendazole] results in decreased expression of CERK mRNA (PMID 33854195)
- [azoxystrobin co-treated with 2-chloro-N-(4-chlorobiphenyl-2-yl)nicotinamide co-treated with Chlorpyrifos co-treated with Glyphosate co-treated with imidacloprid co-treated with Thiabendazole] results in decreased expression of CFB mRNA (PMID 33854195)
- [azoxystrobin co-treated with 2-chloro-N-(4-chlorobiphenyl-2-yl)nicotinamide co-treated with Chlorpyrifos co-treated with Glyphosate co-treated with imidacloprid co-treated with Thiabendazole] results in decreased expression of CFL1 mRNA (PMID 33854195)
- [azoxystrobin co-treated with 2-chloro-N-(4-chlorobiphenyl-2-yl)nicotinamide co-treated with Chlorpyrifos co-treated with Glyphosate co-treated with imidacloprid co-treated with Thiabendazole] results in decreased expression of CHCHD10 mRNA (PMID 33854195)
- [azoxystrobin co-treated with 2-chloro-N-(4-chlorobiphenyl-2-yl)nicotinamide co-treated with Chlorpyrifos co-treated with Glyphosate co-treated with imidacloprid co-treated with Thiabendazole] results in increased expression of CHEK2 mRNA (PMID 33854195)
- Chlorpyrifos inhibits the reaction [GRK2 protein results in increased phosphorylation of CHRM2 protein] (PMID 16824341)
- [azoxystrobin co-treated with 2-chloro-N-(4-chlorobiphenyl-2-yl)nicotinamide co-treated with Chlorpyrifos co-treated with Glyphosate co-treated with imidacloprid co-treated with Thiabendazole] results in increased expression of CIRBP mRNA (PMID 33854195)
- [azoxystrobin co-treated with 2-chloro-N-(4-chlorobiphenyl-2-yl)nicotinamide co-treated with Chlorpyrifos co-treated with Glyphosate co-treated with imidacloprid co-treated with Thiabendazole] results in increased expression of CLCF1 mRNA (PMID 33854195)
- [azoxystrobin co-treated with 2-chloro-N-(4-chlorobiphenyl-2-yl)nicotinamide co-treated with Chlorpyrifos co-treated with Glyphosate co-treated with imidacloprid co-treated with Thiabendazole] results in increased expression of CLEC2G mRNA (PMID 33854195)
- [azoxystrobin co-treated with 2-chloro-N-(4-chlorobiphenyl-2-yl)nicotinamide co-treated with Chlorpyrifos co-treated with Glyphosate co-treated with imidacloprid co-treated with Thiabendazole] results in decreased expression of CLU mRNA (PMID 33854195)
- [azoxystrobin co-treated with 2-chloro-N-(4-chlorobiphenyl-2-yl)nicotinamide co-treated with Chlorpyrifos co-treated with Glyphosate co-treated with imidacloprid co-treated with Thiabendazole] results in decreased expression of CNDP2 mRNA (PMID 33854195)
- [azoxystrobin co-treated with 2-chloro-N-(4-chlorobiphenyl-2-yl)nicotinamide co-treated with Chlorpyrifos co-treated with Glyphosate co-treated with imidacloprid co-treated with Thiabendazole] results in decreased expression of CPT2 mRNA (PMID 33854195)
- [Chlorpyrifos co-treated with Dimethoate] results in increased expression of CRP protein (PMID 39419344)
- [azoxystrobin co-treated with 2-chloro-N-(4-chlorobiphenyl-2-yl)nicotinamide co-treated with Chlorpyrifos co-treated with Glyphosate co-treated with imidacloprid co-treated with Thiabendazole] results in decreased expression of CRY1 mRNA (PMID 33854195)
- [azoxystrobin co-treated with 2-chloro-N-(4-chlorobiphenyl-2-yl)nicotinamide co-treated with Chlorpyrifos co-treated with Glyphosate co-treated with imidacloprid co-treated with Thiabendazole] results in increased expression of CSPP1 mRNA (PMID 33854195)
- [azoxystrobin co-treated with 2-chloro-N-(4-chlorobiphenyl-2-yl)nicotinamide co-treated with Chlorpyrifos co-treated with Glyphosate co-treated with imidacloprid co-treated with Thiabendazole] results in increased expression of CSRNP1 mRNA (PMID 33854195)
- [azoxystrobin co-treated with 2-chloro-N-(4-chlorobiphenyl-2-yl)nicotinamide co-treated with Chlorpyrifos co-treated with Glyphosate co-treated with imidacloprid co-treated with Thiabendazole] results in decreased methylation of CTH gene (PMID 33854195)
- [azoxystrobin co-treated with 2-chloro-N-(4-chlorobiphenyl-2-yl)nicotinamide co-treated with Chlorpyrifos co-treated with Glyphosate co-treated with imidacloprid co-treated with Thiabendazole] results in increased expression of CTNNAL1 mRNA (PMID 33854195)
- [Chlorpyrifos co-treated with Dimethoate] results in decreased expression of CTNNB1 protein (PMID 39419344)
- [azoxystrobin co-treated with 2-chloro-N-(4-chlorobiphenyl-2-yl)nicotinamide co-treated with Chlorpyrifos co-treated with Glyphosate co-treated with imidacloprid co-treated with Thiabendazole] results in increased expression of CUX2 mRNA (PMID 33854195)
- CYP1A1 protein affects the metabolism of Chlorpyrifos (PMID 15587241)
- CYP2B1 protein affects the metabolism of Chlorpyrifos (PMID 15587241)
- [azoxystrobin co-treated with 2-chloro-N-(4-chlorobiphenyl-2-yl)nicotinamide co-treated with Chlorpyrifos co-treated with Glyphosate co-treated with imidacloprid co-treated with Thiabendazole] results in decreased expression of CYP2C22 mRNA (PMID 33854195)
- CYP2D6 protein results in increased oxidation of Chlorpyrifos (PMID 14979094)
- Quinine inhibits the reaction [CYP2D6 protein results in increased oxidation of Chlorpyrifos] (PMID 14979094)
- CYP3A2 protein affects the metabolism of Chlorpyrifos (PMID 15587241)
- CYP3A23-3A1 protein affects the metabolism of Chlorpyrifos (PMID 15587241)
- [azoxystrobin co-treated with 2-chloro-N-(4-chlorobiphenyl-2-yl)nicotinamide co-treated with Chlorpyrifos co-treated with Glyphosate co-treated with imidacloprid co-treated with Thiabendazole] results in decreased expression of CYP4A1 mRNA (PMID 33854195)
- [azoxystrobin co-treated with 2-chloro-N-(4-chlorobiphenyl-2-yl)nicotinamide co-treated with Chlorpyrifos co-treated with Glyphosate co-treated with imidacloprid co-treated with Thiabendazole] results in decreased expression of CYP4F1 mRNA (PMID 33854195)
- [azoxystrobin co-treated with 2-chloro-N-(4-chlorobiphenyl-2-yl)nicotinamide co-treated with Chlorpyrifos co-treated with Glyphosate co-treated with imidacloprid co-treated with Thiabendazole] results in increased expression of CYTIP mRNA (PMID 33854195)
- [azoxystrobin co-treated with 2-chloro-N-(4-chlorobiphenyl-2-yl)nicotinamide co-treated with Chlorpyrifos co-treated with Glyphosate co-treated with imidacloprid co-treated with Thiabendazole] results in increased expression of DBP mRNA (PMID 33854195)
- [azoxystrobin co-treated with 2-chloro-N-(4-chlorobiphenyl-2-yl)nicotinamide co-treated with Chlorpyrifos co-treated with Glyphosate co-treated with imidacloprid co-treated with Thiabendazole] results in increased expression of DCLRE1C mRNA (PMID 33854195)
- [Chlorpyrifos co-treated with Ethylenethiourea] results in decreased expression of DDIT4 mRNA (PMID 27905518)
- [azoxystrobin co-treated with 2-chloro-N-(4-chlorobiphenyl-2-yl)nicotinamide co-treated with Chlorpyrifos co-treated with Glyphosate co-treated with imidacloprid co-treated with Thiabendazole] results in increased expression of DDX20 mRNA (PMID 33854195)
- [azoxystrobin co-treated with 2-chloro-N-(4-chlorobiphenyl-2-yl)nicotinamide co-treated with Chlorpyrifos co-treated with Glyphosate co-treated with imidacloprid co-treated with Thiabendazole] results in increased expression of DDX5 mRNA (PMID 33854195)
- [azoxystrobin co-treated with 2-chloro-N-(4-chlorobiphenyl-2-yl)nicotinamide co-treated with Chlorpyrifos co-treated with Glyphosate co-treated with imidacloprid co-treated with Thiabendazole] results in increased expression of DFFB mRNA (PMID 33854195)
- [azoxystrobin co-treated with 2-chloro-N-(4-chlorobiphenyl-2-yl)nicotinamide co-treated with Chlorpyrifos co-treated with Glyphosate co-treated with imidacloprid co-treated with Thiabendazole] results in increased methylation of DLG2 gene (PMID 33854195)
- [azoxystrobin co-treated with 2-chloro-N-(4-chlorobiphenyl-2-yl)nicotinamide co-treated with Chlorpyrifos co-treated with Glyphosate co-treated with imidacloprid co-treated with Thiabendazole] results in increased expression of DLL1 mRNA (PMID 33854195)
- [azoxystrobin co-treated with 2-chloro-N-(4-chlorobiphenyl-2-yl)nicotinamide co-treated with Chlorpyrifos co-treated with Glyphosate co-treated with imidacloprid co-treated with Thiabendazole] results in increased methylation of DMRT3 gene (PMID 33854195)
- [azoxystrobin co-treated with 2-chloro-N-(4-chlorobiphenyl-2-yl)nicotinamide co-treated with Chlorpyrifos co-treated with Glyphosate co-treated with imidacloprid co-treated with Thiabendazole] results in decreased expression of DNAJB1 mRNA (PMID 33854195)
- [azoxystrobin co-treated with 2-chloro-N-(4-chlorobiphenyl-2-yl)nicotinamide co-treated with Chlorpyrifos co-treated with Glyphosate co-treated with imidacloprid co-treated with Thiabendazole] results in decreased expression of DNAJB9 mRNA (PMID 33854195)
- [azoxystrobin co-treated with 2-chloro-N-(4-chlorobiphenyl-2-yl)nicotinamide co-treated with Chlorpyrifos co-treated with Glyphosate co-treated with imidacloprid co-treated with Thiabendazole] results in decreased expression of DPP4 mRNA (PMID 33854195)
- [azoxystrobin co-treated with 2-chloro-N-(4-chlorobiphenyl-2-yl)nicotinamide co-treated with Chlorpyrifos co-treated with Glyphosate co-treated with imidacloprid co-treated with Thiabendazole] results in increased expression of DUSP1 mRNA (PMID 33854195)
- [azoxystrobin co-treated with 2-chloro-N-(4-chlorobiphenyl-2-yl)nicotinamide co-treated with Chlorpyrifos co-treated with Glyphosate co-treated with imidacloprid co-treated with Thiabendazole] results in increased methylation of DUSP5 gene (PMID 33854195)
- [azoxystrobin co-treated with 2-chloro-N-(4-chlorobiphenyl-2-yl)nicotinamide co-treated with Chlorpyrifos co-treated with Glyphosate co-treated with imidacloprid co-treated with Thiabendazole] results in increased expression of DUSP6 mRNA (PMID 33854195)
- [azoxystrobin co-treated with 2-chloro-N-(4-chlorobiphenyl-2-yl)nicotinamide co-treated with Chlorpyrifos co-treated with Glyphosate co-treated with imidacloprid co-treated with Thiabendazole] results in increased methylation of DZIP1L gene (PMID 33854195)
- [Chlorpyrifos co-treated with Ethylenethiourea] results in decreased expression of EGR1 mRNA (PMID 27905518)
- [azoxystrobin co-treated with 2-chloro-N-(4-chlorobiphenyl-2-yl)nicotinamide co-treated with Chlorpyrifos co-treated with Glyphosate co-treated with imidacloprid co-treated with Thiabendazole] results in decreased expression of EMILIN1 mRNA (PMID 33854195)
- [azoxystrobin co-treated with 2-chloro-N-(4-chlorobiphenyl-2-yl)nicotinamide co-treated with Chlorpyrifos co-treated with Glyphosate co-treated with imidacloprid co-treated with Thiabendazole] results in decreased expression of ENPP3 mRNA (PMID 33854195)
- [azoxystrobin co-treated with 2-chloro-N-(4-chlorobiphenyl-2-yl)nicotinamide co-treated with Chlorpyrifos co-treated with Glyphosate co-treated with imidacloprid co-treated with Thiabendazole] results in decreased methylation of EPB41L3 gene (PMID 33854195)
- [azoxystrobin co-treated with 2-chloro-N-(4-chlorobiphenyl-2-yl)nicotinamide co-treated with Chlorpyrifos co-treated with Glyphosate co-treated with imidacloprid co-treated with Thiabendazole] results in increased expression of EPM2AIP1 mRNA (PMID 33854195)
- [azoxystrobin co-treated with 2-chloro-N-(4-chlorobiphenyl-2-yl)nicotinamide co-treated with Chlorpyrifos co-treated with Glyphosate co-treated with imidacloprid co-treated with Thiabendazole] results in increased expression of ERF mRNA (PMID 33854195)
- [azoxystrobin co-treated with 2-chloro-N-(4-chlorobiphenyl-2-yl)nicotinamide co-treated with Chlorpyrifos co-treated with Glyphosate co-treated with imidacloprid co-treated with Thiabendazole] results in decreased expression of ESD mRNA (PMID 33854195)
- [Chlorpyrifos results in decreased activity of FAAH protein] which results in increased abundance of anandamide (PMID 23761300, 26642910)
- [azoxystrobin co-treated with 2-chloro-N-(4-chlorobiphenyl-2-yl)nicotinamide co-treated with Chlorpyrifos co-treated with Glyphosate co-treated with imidacloprid co-treated with Thiabendazole] results in increased expression of FAM135A mRNA (PMID 33854195)
- [azoxystrobin co-treated with 2-chloro-N-(4-chlorobiphenyl-2-yl)nicotinamide co-treated with Chlorpyrifos co-treated with Glyphosate co-treated with imidacloprid co-treated with Thiabendazole] results in increased methylation of FAM177A1 gene (PMID 33854195)
- [azoxystrobin co-treated with 2-chloro-N-(4-chlorobiphenyl-2-yl)nicotinamide co-treated with Chlorpyrifos co-treated with Glyphosate co-treated with imidacloprid co-treated with Thiabendazole] results in increased expression of FAM204A mRNA (PMID 33854195)
- [azoxystrobin co-treated with 2-chloro-N-(4-chlorobiphenyl-2-yl)nicotinamide co-treated with Chlorpyrifos co-treated with Glyphosate co-treated with imidacloprid co-treated with Thiabendazole] results in increased methylation of FAM53A gene (PMID 33854195)
- [azoxystrobin co-treated with 2-chloro-N-(4-chlorobiphenyl-2-yl)nicotinamide co-treated with Chlorpyrifos co-treated with Glyphosate co-treated with imidacloprid co-treated with Thiabendazole] results in decreased expression of FICD mRNA (PMID 33854195)
- [azoxystrobin co-treated with 2-chloro-N-(4-chlorobiphenyl-2-yl)nicotinamide co-treated with Chlorpyrifos co-treated with Glyphosate co-treated with imidacloprid co-treated with Thiabendazole] results in decreased expression of FKBP4 mRNA (PMID 33854195)
- [azoxystrobin co-treated with 2-chloro-N-(4-chlorobiphenyl-2-yl)nicotinamide co-treated with Chlorpyrifos co-treated with Glyphosate co-treated with imidacloprid co-treated with Thiabendazole] results in decreased methylation of FKBP5 gene (PMID 33854195)
- [azoxystrobin co-treated with 2-chloro-N-(4-chlorobiphenyl-2-yl)nicotinamide co-treated with Chlorpyrifos co-treated with Glyphosate co-treated with imidacloprid co-treated with Thiabendazole] results in increased expression of FMN1 mRNA (PMID 33854195)
- FMR1 inhibits the reaction [Chlorpyrifos results in increased expression of HTR2C mRNA] (PMID 35802248)
- FMR1 inhibits the reaction [Chlorpyrifos results in increased expression of SLC12A4 mRNA] (PMID 35802248)
- [Chlorpyrifos results in decreased expression of FOS protein] which affects the susceptibility to Ethanol (PMID 17190973)
- [azoxystrobin co-treated with 2-chloro-N-(4-chlorobiphenyl-2-yl)nicotinamide co-treated with Chlorpyrifos co-treated with Glyphosate co-treated with imidacloprid co-treated with Thiabendazole] results in increased expression of FRMD4B mRNA (PMID 33854195)
- [Chlorpyrifos co-treated with Ethylenethiourea] results in decreased expression of FSCN2 mRNA (PMID 27905518)
- 3-(indol-3-yl)propionic acid inhibits the reaction [Chlorpyrifos results in decreased expression of FSHB protein] (PMID 34678318)
- Chlorpyrifos inhibits the reaction [iprodione results in decreased expression of FSHB protein] (PMID 34060014)
- Dietary Fats inhibits the reaction [Chlorpyrifos results in decreased secretion of FSHB protein] (PMID 31400786)
- iprodione inhibits the reaction [Chlorpyrifos results in decreased expression of FSHB protein] (PMID 34060014)
- iprodione promotes the reaction [Chlorpyrifos results in decreased expression of FSHB protein] (PMID 33586219)
- Plant Extracts inhibits the reaction [Chlorpyrifos results in decreased secretion of FSHB protein] (PMID 31823260)
- [Chlorpyrifos co-treated with Ethylenethiourea] results in decreased expression of FUS mRNA (PMID 27905518)
- [Chlorpyrifos co-treated with Ethylenethiourea] results in decreased expression of FZD5 mRNA (PMID 27905518)
- [azoxystrobin co-treated with 2-chloro-N-(4-chlorobiphenyl-2-yl)nicotinamide co-treated with Chlorpyrifos co-treated with Glyphosate co-treated with imidacloprid co-treated with Thiabendazole] results in increased expression of FZD6 mRNA (PMID 33854195)
- 3-(indol-3-yl)propionic acid inhibits the reaction [Chlorpyrifos results in decreased activity of G6PD protein] (PMID 34678318)
- [azoxystrobin co-treated with 2-chloro-N-(4-chlorobiphenyl-2-yl)nicotinamide co-treated with Chlorpyrifos co-treated with Glyphosate co-treated with imidacloprid co-treated with Thiabendazole] results in increased expression of GADD45G mRNA (PMID 33854195)
- Chlorpyrifos promotes the reaction [NGF protein results in increased expression of GAP43 mRNA] (PMID 28385489)
- [azoxystrobin co-treated with 2-chloro-N-(4-chlorobiphenyl-2-yl)nicotinamide co-treated with Chlorpyrifos co-treated with Glyphosate co-treated with imidacloprid co-treated with Thiabendazole] results in decreased expression of GATD3A mRNA (PMID 33854195)
- Dietary Fats inhibits the reaction [Chlorpyrifos results in increased secretion of GCG protein] (PMID 31400786)
- [azoxystrobin co-treated with 2-chloro-N-(4-chlorobiphenyl-2-yl)nicotinamide co-treated with Chlorpyrifos co-treated with Glyphosate co-treated with imidacloprid co-treated with Thiabendazole] results in increased expression of GDF15 mRNA (PMID 33854195)
- [Chlorpyrifos co-treated with Lipopolysaccharides] results in increased expression of GFAP protein (PMID 30236991)
- Hydrogen inhibits the reaction [[Chlorpyrifos co-treated with Lipopolysaccharides] results in increased expression of GFAP protein] (PMID 30236991)
- [Lipopolysaccharides co-treated with Chlorpyrifos] results in increased expression of GFAP protein (PMID 30236991)
- Dietary Fats inhibits the reaction [Chlorpyrifos results in increased secretion of GHRL protein] (PMID 31400786)
- [azoxystrobin co-treated with 2-chloro-N-(4-chlorobiphenyl-2-yl)nicotinamide co-treated with Chlorpyrifos co-treated with Glyphosate co-treated with imidacloprid co-treated with Thiabendazole] results in increased expression of GIN1 mRNA (PMID 33854195)
- Dietary Fats inhibits the reaction [Chlorpyrifos results in increased secretion of GIP protein] (PMID 31400786)
- [azoxystrobin co-treated with 2-chloro-N-(4-chlorobiphenyl-2-yl)nicotinamide co-treated with Chlorpyrifos co-treated with Glyphosate co-treated with imidacloprid co-treated with Thiabendazole] results in increased expression of GIT2 mRNA (PMID 33854195)
- [azoxystrobin co-treated with 2-chloro-N-(4-chlorobiphenyl-2-yl)nicotinamide co-treated with Chlorpyrifos co-treated with Glyphosate co-treated with imidacloprid co-treated with Thiabendazole] results in decreased expression of GLB1 mRNA (PMID 33854195)
- [Chlorpyrifos co-treated with Ethylenethiourea] results in decreased expression of GNAO1 mRNA (PMID 27905518)
- [azoxystrobin co-treated with 2-chloro-N-(4-chlorobiphenyl-2-yl)nicotinamide co-treated with Chlorpyrifos co-treated with Glyphosate co-treated with imidacloprid co-treated with Thiabendazole] results in increased expression of GNPDA2 mRNA (PMID 33854195)
- [azoxystrobin co-treated with 2-chloro-N-(4-chlorobiphenyl-2-yl)nicotinamide co-treated with Chlorpyrifos co-treated with Glyphosate co-treated with imidacloprid co-treated with Thiabendazole] results in increased expression of GPRASP3 mRNA (PMID 33854195)
- [Chlorpyrifos co-treated with Dimethoate] results in increased expression of GPT protein (PMID 39419344)
- Hesperidin inhibits the reaction [Chlorpyrifos results in increased activity of GPT protein] (PMID 33908150)
- Inulin inhibits the reaction [Chlorpyrifos results in increased expression of GPT protein] (PMID 27760213)
- Plant Extracts inhibits the reaction [Chlorpyrifos results in decreased expression of GPX1 mRNA] (PMID 31823260)
- [azoxystrobin co-treated with 2-chloro-N-(4-chlorobiphenyl-2-yl)nicotinamide co-treated with Chlorpyrifos co-treated with Glyphosate co-treated with imidacloprid co-treated with Thiabendazole] results in increased expression of GRAMD1A mRNA (PMID 33854195)
- [azoxystrobin co-treated with 2-chloro-N-(4-chlorobiphenyl-2-yl)nicotinamide co-treated with Chlorpyrifos co-treated with Glyphosate co-treated with imidacloprid co-treated with Thiabendazole] results in decreased methylation of GRIA1 gene (PMID 33854195)
- [azoxystrobin co-treated with 2-chloro-N-(4-chlorobiphenyl-2-yl)nicotinamide co-treated with Chlorpyrifos co-treated with Glyphosate co-treated with imidacloprid co-treated with Thiabendazole] results in decreased expression of GRINA mRNA (PMID 33854195)
- [azoxystrobin co-treated with 2-chloro-N-(4-chlorobiphenyl-2-yl)nicotinamide co-treated with Chlorpyrifos co-treated with Glyphosate co-treated with imidacloprid co-treated with Thiabendazole] results in decreased methylation of GSDMA gene (PMID 33854195)
- kaempferol inhibits the reaction [Chlorpyrifos results in increased expression of GSK3B mRNA] (PMID 30497708)
- Berberine inhibits the reaction [Chlorpyrifos results in decreased activity of GSR protein] (PMID 35439518)
- Glutathione inhibits the reaction [Chlorpyrifos results in decreased activity of GSR protein] (PMID 23172834)
- Plant Extracts inhibits the reaction [Chlorpyrifos results in decreased expression of GSR mRNA] (PMID 31823260)
- Plant Extracts inhibits the reaction [Chlorpyrifos results in decreased expression of GSR protein] (PMID 31823260)
- Berberine inhibits the reaction [Chlorpyrifos results in decreased activity of GST protein] (PMID 35439518)
- [azoxystrobin co-treated with 2-chloro-N-(4-chlorobiphenyl-2-yl)nicotinamide co-treated with Chlorpyrifos co-treated with Glyphosate co-treated with imidacloprid co-treated with Thiabendazole] results in decreased expression of GSTK1 mRNA (PMID 33854195)
- [Chlorpyrifos co-treated with Ethylenethiourea] results in decreased expression of GTF3C6 mRNA (PMID 27905518)
- [azoxystrobin co-treated with 2-chloro-N-(4-chlorobiphenyl-2-yl)nicotinamide co-treated with Chlorpyrifos co-treated with Glyphosate co-treated with imidacloprid co-treated with Thiabendazole] results in decreased methylation of HAPSTR2 gene (PMID 33854195)
- [azoxystrobin co-treated with 2-chloro-N-(4-chlorobiphenyl-2-yl)nicotinamide co-treated with Chlorpyrifos co-treated with Glyphosate co-treated with imidacloprid co-treated with Thiabendazole] results in decreased expression of HARS1 mRNA (PMID 33854195)
- [azoxystrobin co-treated with 2-chloro-N-(4-chlorobiphenyl-2-yl)nicotinamide co-treated with Chlorpyrifos co-treated with Glyphosate co-treated with imidacloprid co-treated with Thiabendazole] results in decreased expression of HEBP1 mRNA (PMID 33854195)
